Pathway: 2-deoxy-D-ribose 1-phosphate degradation
Organism: Pectobacterium atrosepticum (strain SCRI 1043 / ATCC BAA-672) (Erwinia carotovora subsp. atroseptica)

Class: Carbohydrate degradation

Sub-pathway: D-glyceraldehyde 3-phosphate and acetaldehyde from 2-deoxy-alpha-D-ribose 1-phosphate
Step 1 of 2: Phosphopentomutase, gene deoB (ECA0729), UniProt Q6D990, EC 5.4.2.7
  2-deoxy-alpha-D-ribose 1-phosphate = 2-deoxy-D-ribose 5-phosphate [RHEA:27658]
  alpha-D-ribose 1-phosphate = D-ribose 5-phosphate [RHEA:18793]
  Cofactors: Mn(2+)
  Location: Cytoplasm
  Evidence for the pathway: by sequence model
Step 2 of 2: Deoxyribose-phosphate aldolase, gene deoC (ECA2684), UniProt Q6D3R0, EC 4.1.2.4
  2-deoxy-D-ribose 5-phosphate = D-glyceraldehyde 3-phosphate + acetaldehyde [RHEA:12821]
  Location: Cytoplasm
  Evidence for the pathway: by sequence model
